L-leucine biosynthesis in Olsenella uli (strain ATCC 49627 / DSM 7084 / CCUG 31166 / CIP 109912 / JCM 12494 / LMG 11480 / NCIMB 702895 / VPI D76D-27C) (Lactobacillus uli)

Class: Amino-acid biosynthesis

Sub-pathway: L-leucine from 3-methyl-2-oxobutanoate
Step 1 of 4: 2-isopropylmalate synthase, gene leuA (Olsu_1545), UniProt E1QWZ1, EC 2.3.3.13
  3-methyl-2-oxobutanoate + acetyl-CoA + H2O = (2S)-2-isopropylmalate + CoA + H(+) [RHEA:21524]
  Cofactors: Mn(2+)
  Location: Cytoplasm
  Evidence for the pathway: by sequence model
